a trans-tetracos-2-enoyl-[acp] (cpd28637) in ModelSEED biochemistry

formula C38H70N3O9PR2S, charge 0; SMILES *[NH2+][C@@H](COP(=O)([O-])OCC(C)(C)[C@@H](O)C(=O)NCCC(=O)NCCSC(=O)/C=C/CCCCCCCCCCCCCCCCCCCCC)C(*)=O

Synonyms: trans-delta2-lignoceroyl-ACPs

MetaCyc trans-delta2-lignoceroyl-ACPs

Formed in:
- R-3-hydroxylignoceroyl-ACPs <=> H2O + a trans-tetracos-2-enoyl-[acp] (rxn26673, EC 2.3.1.-)
Consumed in:
- NADH + H+ + a trans-tetracos-2-enoyl-[acp] <=> NAD + Lignoceroyl-ACPs (rxn26674, EC 2.3.1.-)